Caption: Biosynthetic pathway of Rosmarinic acid (M.Petersan et al. 1993) []
Paper: Metabolic modeling of Rosmarinic acid biosynthetic pathway. Shanthy Sundaram, et al. Bioinformation. 2010;5(4):168-172. PMC3040479, F1
Pathway figure: Biosynthetic pathway of Rosmarinic acid (M.Petersan et al
